Dimethylallyl diphosphate biosynthesis in Synechococcus sp. (strain WH7803)

Class: Isoprenoid biosynthesis

Sub-pathway: dimethylallyl diphosphate from (2E)-4-hydroxy-3-methylbutenyl diphosphate
Step 1 of 1: 4-hydroxy-3-methylbut-2-enyl diphosphate reductase, gene ispH (SynWH7803_0296), UniProt A5GIF7, EC 1.17.7.4
  isopentenyl diphosphate + 2 oxidized [2Fe-2S]-[ferredoxin] + H2O = (2E)-4-hydroxy-3-methylbut-2-enyl diphosphate + 2 reduced [2Fe-2S]-[ferredoxin] + 2 H(+) [RHEA:24488]
  dimethylallyl diphosphate + 2 oxidized [2Fe-2S]-[ferredoxin] + H2O = (2E)-4-hydroxy-3-methylbut-2-enyl diphosphate + 2 reduced [2Fe-2S]-[ferredoxin] + 2 H(+) [RHEA:24825]
  Cofactors: [4Fe-4S] cluster
  Evidence for the pathway: by sequence model
